Organism: Homo sapiens

Regulation collected from pathway and interaction resources:
Binding partners, no direction known: PEX19 [HINT, HPRD, IntAct, Lit-BM-17, SPIKE; PMID 11390669, 12096124, 14709540, 20531392, 29997244, 31467278, 33961781, 37398436, 10704444, 25416956, 32814053, 26186194, 16189514]; PEX3 [HINT, HuRI, IntAct, SPIKE; PMID 16280322, 38225382, 32296183, 17145710]

Intercellular roles and location: intracellular, transmembrane

Target: PEX16
Identifier: Q9Y5Y5
Protein name: Peroxisomal membrane protein PEX16